# L-fucose isomerase (fucI, UniProt P69922)

Organism: Escherichia coli K-12
EC: 5.3.1.25; 5.3.1.3
Copies in the complex: 6

## Function
Involved in L-fucose isomerase activity. Converts the aldose L-fucose into the corresponding ketose L-fuculose. Is also able to convert D-arabinose into D- ribulose, but this isomerase has a higher affinity for fucose and fuculose than for arabinose and ribulose, respectively.

## Reactions catalysed
α-L-fucopyranose => L-fuculose
D-arabinopyranose <=> D-Ribulose